ADE4 (SGD:S000004915)
GO-CAM causal activity model. Organism: Saccharomyces cerevisiae S288C.

Annotated activities:
- ADE4 has amidophosphoribosyltransferase activity [direct assay: PMID 11689683]
- ADE4 acts in 'de novo' IMP biosynthetic process [mutant phenotype: PMID 11689683]
Other statements:
- ADE4 (located in cytoplasm) [high throughput direct assay: PMID 14562095]